Pathway: pyridoxine 5'-phosphate biosynthesis
Organism: Neisseria meningitidis serogroup B (strain ATCC BAA-335 / MC58)

Class: Cofactor biosynthesis

Sub-pathway: pyridoxine 5'-phosphate from D-erythrose 4-phosphate
Step 3 of 5: Phosphoserine aminotransferase, gene serC (NMB1640), UniProt P57007, EC 2.6.1.52
  O-phospho-L-serine + 2-oxoglutarate = 3-phosphooxypyruvate + L-glutamate [RHEA:14329]
  4-(phosphooxy)-L-threonine + 2-oxoglutarate = (R)-3-hydroxy-2-oxo-4-phosphooxybutanoate + L-glutamate [RHEA:16573]
  Cofactors: pyridoxal 5'-phosphate
  Location: Cytoplasm
  Evidence for the pathway: by sequence model
Step 4 of 5: 4-hydroxythreonine-4-phosphate dehydrogenase, gene pdxA (NMB0195), UniProt Q9K1F9, EC 1.1.1.262
  4-(phosphooxy)-L-threonine + NAD(+) = 3-amino-2-oxopropyl phosphate + CO2 + NADH [RHEA:32275]
  Cofactors: Zn(2+), Mg(2+), Co(2+)
  Location: Cytoplasm
  Evidence for the pathway: by sequence model
Step 5 of 5: Pyridoxine 5'-phosphate synthase, gene pdxJ (NMB0448), UniProt Q9K0V9, EC 2.6.99.2
  3-amino-2-oxopropyl phosphate + 1-deoxy-D-xylulose 5-phosphate = pyridoxine 5'-phosphate + phosphate + 2 H2O + H(+) [RHEA:15265]
  Location: Cytoplasm
  Evidence for the pathway: by sequence model
